H3C8 (Homo sapiens): relations recorded in PhosphoSitePlus

H3C8 has its phosphorylation controlled by AKT1 [PMID 19363025, 20860994, 22158034, 23186163, 24719451, 25553095 and 3 more]; AKT2 [PMID 6281254, 10856237, 10911985, 10949293, 11314006, 11441012 and 188 more]; AURKA [PMID 6281254, 10856237, 10911985, 10949293, 11314006, 11784863 and 165 more]; AURKB [PMID 6281254, 10856237, 10911985, 10949293, 11314006, 11441012 and 191 more]; AURKC [PMID 6281254, 10856237, 10911985, 10949293, 11314006, 11784863 and 165 more]; CDK8 [PMID 6281254, 10856237, 10911985, 10949293, 11314006, 11784863 and 165 more]; CHEK1 [PMID 18066052, 18243098, 19407812, 20860994, 20948546, 21357687 and 11 more]; CHUK [PMID 6281254, 10856237, 10911985, 10949293, 11314006, 11784863 and 165 more]; HASPIN [PMID 15681610, 15846065, 17084365, 17644761, 17938195, 18617507 and 14 more]; IGF1R [PMID 19783980, 21156283, 21253578, 23312004, 25553095, 26175159 and 3 more]; JAK1 [PMID 19783980, 21156283, 21253578, 23312004, 25553095, 26175159 and 3 more]; JAK2 [PMID 19783980, 21156283, 21253578, 23312004, 25553095, 26175159 and 3 more]; MAP3K20 [PMID 11441012, 12082625, 12686604, 15010460, 15681610, 15684425 and 37 more]; PAK1 [PMID 6281254, 10856237, 10911985, 10949293, 11314006, 11784863 and 165 more]; PBK [PMID 6281254, 10856237, 10911985, 10949293, 11314006, 11784863 and 165 more]; PIM1 [PMID 6281254, 10856237, 10911985, 10949293, 11314006, 11784863 and 165 more]; PKM [PMID 18066052, 18243098, 19407812, 20860994, 20948546, 21357687 and 11 more]; PKN1 [PMID 18066052, 18243098, 19407812, 20860994, 20948546, 21357687 and 11 more]; PRKCA [PMID 20190764, 20228790, 25482560, 25553095, 28784805]; PRKCB [PMID 20190764, 20228790, 25482560, 25553095, 28784805]; PRKCD [PMID 19363025, 20860994, 22158034, 23186163, 24719451, 25553095 and 3 more]; PRKCQ [PMID 6281254, 10856237, 10911985, 10949293, 11314006, 11784863 and 165 more]; ROCK1 [PMID 6281254, 10856237, 10911985, 10949293, 11314006, 11441012 and 183 more]; RPS6KA3 [PMID 6281254, 10856237, 10911985, 10949293, 11314006, 11784863 and 165 more]; RPS6KA4 [PMID 11441012, 12082625, 12686604, 15010460, 15681610, 15684425 and 37 more].
H3C8 has its phosphorylation controlled by RPS6KA5 [PMID 6281254, 10856237, 10911985, 10949293, 11314006, 11441012 and 183 more]; TGM2 [PMID 6281254, 10856237, 10911985, 10949293, 11314006, 11441012 and 183 more]; TLK1 [PMID 6281254, 10856237, 10911985, 10949293, 11314006, 11784863 and 165 more]; TRPM6 [PMID 15681610, 15846065, 17084365, 17644761, 17938195, 18617507 and 16 more]; VRK1 [PMID 6281254, 10856237, 10911985, 10949293, 11314006, 11784863 and 173 more].
H3C8 has its state changed by PKN1 [PMID 16079795, 16603238, 18066052, 18243098, 19407812, 20860994 and 13 more].